Curated chemical-gene interactions, Comparative Toxicogenomics Database
Organism: Chrysemys picta

Interactions in context:
- the compound inhibits the reaction [[6-fluorotestosterone co-treated with Norgestrel] binds to and results in increased activity of AR protein] (PMID 33049310)
- the compound binds to and results in increased activity of ESR1 protein (PMID 33049310)

Compound: o,p'-DDT (MeSH C016340)
